PWP1 (PWP1 homolog (S. cerevisiae))
Signalling relations curated in SPIKE. Organism: Homo sapiens.

- Upstream: MYC activates (+) PWP1 by transcription regulation. MYC putative target genes [Zeller 2006, PMID 17093053]